Compound: 5-Hydroxyxanthotoxin
KEGG compound C02951

[Properties]
* Formula: C12H8O5
* Exact mass: 232.0372
* Mol weight: 232.19

[Reactions]
* S-Adenosyl-L-methionine + 5-Hydroxyxanthotoxin <=> S-Adenosyl-L-homocysteine + Isopimpinellin (R08538, EC 2.1.1.69)
* Xanthotoxin + [Reduced NADPH---hemoprotein reductase] + Oxygen <=> 5-Hydroxyxanthotoxin + [Oxidized NADPH---hemoprotein reductase] + H2O (R12858, EC 1.14.14.165)
* Xanthotoxin + NADPH + Oxygen + H+ <=> 5-Hydroxyxanthotoxin + NADP+ + H2O (R12877, EC 1.14.14.-)
* 5,8-Dihydroxypsoralen <=> 5-Hydroxyxanthotoxin (R12890)

[Pathways]
* Biosynthesis of various plant secondary metabolites (map00999)
* Biosynthesis of secondary metabolites (map01110)

[Cross-references]
* PubChem: 5869
* NIKKAJI: J493.551I
